CPD-4893 (cpd24545) in ModelSEED biochemistry

formula C10H16, charge 0, mass 136.0; SMILES C=C1CCC2(C(C)C)CC12; InChIKey NDVASEGYNIMXJL-UHFFFAOYSA-N

MetaCyc CPD-4893

Formed in:
- Geranyldiphosphate => PPi + CPD-4893 (rxn24046, EC 4.2.3.-)
- (E)-geranyl phosphate => PPi + CPD-4893 (rxn35568)